Relations of Homo sapiens CIROP in Comparative Toxicogenomics Database, through Pathway Commons

CIROP is affected by aristolochic acid A [PMID 33212167].